Curated chemical-gene interactions, Comparative Toxicogenomics Database (part 4 of 4)
Organism: Mus musculus

- [Dietary Fats co-treated with Dietary Sucrose co-treated with the compound] results in decreased expression of TCEAL3 protein (PMID 39910959)
- dieckol inhibits the reaction [the compound results in increased expression of TGFB1 mRNA] (PMID 33347706)
- [the compound co-treated with Croton Oil] results in increased expression of TNF mRNA (PMID 37352108)
- [the compound co-treated with Tetradecanoylphorbol Acetate] results in increased expression of TNF protein (PMID 32662567)
- beta-elemene inhibits the reaction [[the compound co-treated with Tetradecanoylphorbol Acetate] results in increased expression of TNF protein] (PMID 32662567)
- Cisplatin inhibits the reaction [[the compound co-treated with Croton Oil] results in increased expression of TNF mRNA] (PMID 37352108)
- dieckol inhibits the reaction [the compound results in increased expression of TNF mRNA] (PMID 33347706)
- dieckol inhibits the reaction [the compound results in increased expression of TNF protein] (PMID 33347706)
- Eugenol inhibits the reaction [[Tetradecanoylphorbol Acetate co-treated with the compound] results in increased secretion of TNF protein] (PMID 20043298)
- [Tetradecanoylphorbol Acetate co-treated with the compound] results in increased secretion of TNF protein (PMID 20043298)
- [Dietary Fats co-treated with Dietary Sucrose co-treated with the compound] results in decreased expression of TPPP3 protein (PMID 39910959)
- [the compound co-treated with 12-O-tetradecanoylphorbol-1,3-acetate] results in increased activity of TRP53 protein (PMID 22009531)
- alpha-naphthoflavone inhibits the reaction [the compound results in increased phosphorylation of TRP53 protein] (PMID 35908932)
- [Butyric Acid co-treated with Niacinamide co-treated with Glucaric Acid] inhibits the reaction [the compound results in increased expression of TRP53 mRNA alternative form] (PMID 25478867)
- [Butyric Acid co-treated with Niacinamide co-treated with Glucaric Acid] inhibits the reaction [the compound results in increased expression of TRP53 protein] (PMID 25478867)
- Butyric Acid inhibits the reaction [the compound results in increased expression of TRP53 mRNA alternative form] (PMID 25478867)
- Butyric Acid inhibits the reaction [the compound results in increased expression of TRP53 protein] (PMID 25478867)
- dieckol inhibits the reaction [the compound results in decreased expression of TRP53 mRNA] (PMID 33347706)
- [epigallocatechin gallate co-treated with Polylactic Acid-Polyglycolic Acid Copolymer analog] inhibits the reaction [the compound results in increased expression of TRP53 mRNA] (PMID 23717041)
- epigallocatechin gallate inhibits the reaction [the compound results in increased expression of TRP53 mRNA] (PMID 23717041)
- Eugenol promotes the reaction [the compound results in increased expression of TRP53 protein] (PMID 20043298)
- Glucaric Acid inhibits the reaction [the compound results in increased expression of TRP53 mRNA alternative form] (PMID 25478867)
- Glucaric Acid inhibits the reaction [the compound results in increased expression of TRP53 protein] (PMID 25478867)
- Niacinamide inhibits the reaction [the compound results in increased expression of TRP53 mRNA alternative form] (PMID 25478867)
- Niacinamide inhibits the reaction [the compound results in increased expression of TRP53 protein] (PMID 25478867)
- pifithrin inhibits the reaction [the compound results in increased phosphorylation of TRP53 protein] (PMID 35908932)
- pyrene inhibits the reaction [the compound results in increased phosphorylation of TRP53 protein] (PMID 35908932)
- [theaflavin co-treated with Polylactic Acid-Polyglycolic Acid Copolymer analog] inhibits the reaction [the compound results in increased expression of TRP53 mRNA] (PMID 23717041)
- theaflavin inhibits the reaction [the compound results in increased expression of TRP53 mRNA] (PMID 23717041)
- [Dietary Fats co-treated with Dietary Sucrose co-treated with the compound] results in increased expression of TST protein (PMID 39910959)
- [Dietary Fats co-treated with Dietary Sucrose co-treated with the compound] results in increased expression of TUBA1B protein (PMID 39910959)
- [[the compound co-treated with Tetradecanoylphorbol Acetate] co-treated with argemone oil] results in decreased activity of TYR protein (PMID 20691676)
- [the compound co-treated with [Tetradecanoylphorbol Acetate co-treated with argemone oil]] results in decreased activity of TYR protein (PMID 20691676)
- [[the compound co-treated with Tetradecanoylphorbol Acetate] co-treated with sanguinarine] results in decreased activity of TYR protein (PMID 20691676)
- [the compound co-treated with [Tetradecanoylphorbol Acetate co-treated with sanguinarine]] results in decreased activity of TYR protein (PMID 20691676)
- [the compound co-treated with Tetradecanoylphorbol Acetate] results in decreased activity of TYR protein (PMID 20691676)
- [Dietary Fats co-treated with Dietary Sucrose co-treated with the compound] results in increased expression of UBA1 protein (PMID 39910959)
- [the compound co-treated with Croton Oil] results in increased expression of VEGFA mRNA (PMID 37352108)
- Cisplatin inhibits the reaction [[the compound co-treated with Croton Oil] results in increased expression of VEGFA mRNA] (PMID 37352108)
- [sodium arsenite results in increased susceptibility to [the compound co-treated with Tetradecanoylphorbol Acetate]] which results in increased expression of VIM protein (PMID 35364107)
- VSNL1 protein results in decreased susceptibility to [the compound co-treated with Tetradecanoylphorbol Acetate] (PMID 20419170)
- [Dietary Fats co-treated with Dietary Sucrose co-treated with the compound] results in increased expression of VTN protein (PMID 39910959)
- XPA protein affects the susceptibility to the compound (PMID 10755388)
- [epigallocatechin gallate co-treated with Polylactic Acid-Polyglycolic Acid Copolymer analog] inhibits the reaction [the compound results in decreased expression of XRCC1 mRNA] (PMID 23717041)
- epigallocatechin gallate inhibits the reaction [the compound results in decreased expression of XRCC1 mRNA] (PMID 23717041)
- [theaflavin co-treated with Polylactic Acid-Polyglycolic Acid Copolymer analog] inhibits the reaction [the compound results in decreased expression of XRCC1 mRNA] (PMID 23717041)
- [epigallocatechin gallate co-treated with Polylactic Acid-Polyglycolic Acid Copolymer analog] inhibits the reaction [the compound results in decreased expression of XRCC3 mRNA] (PMID 23717041)
- epigallocatechin gallate inhibits the reaction [the compound results in decreased expression of XRCC3 mRNA] (PMID 23717041)
- [theaflavin co-treated with Polylactic Acid-Polyglycolic Acid Copolymer analog] inhibits the reaction [the compound results in decreased expression of XRCC3 mRNA] (PMID 23717041)
- theaflavin inhibits the reaction [the compound results in decreased expression of XRCC3 mRNA] (PMID 23717041)
- [Dietary Fats co-treated with Dietary Sucrose co-treated with the compound] results in increased expression of YBX2 protein (PMID 39910959)
- [Dietary Fats co-treated with Dietary Sucrose co-treated with the compound] results in increased expression of ZNF428 protein (PMID 39910959)

Effects on cell and tissue processes:
- the compound results in decreased alkaline phosphatase activity, in Serum (PMID 16025432)
- the compound results in increased cell death, in Bone Marrow, Hematopoietic Stem Cells, Cell Line (PMID 12734332)
- the compound results in increased cell death, in Leydig Cells, Cell Line (PMID 35908932)
- alpha-naphthoflavone inhibits the reaction [the compound results in increased cell death], in Leydig Cells, Cell Line (PMID 35908932)
- CYP1B1 protein affects the reaction [the compound results in increased cell death], in Leydig Cells, Cell Line (PMID 35908932)
- MYC affects the reaction [the compound results in increased cell death], in Bone Marrow, Hematopoietic Stem Cells, Cell Line (PMID 12734332)
- pifithrin inhibits the reaction [the compound results in increased cell death], in Leydig Cells, Cell Line (PMID 35908932)
- pyrene inhibits the reaction [the compound results in increased cell death], in Leydig Cells, Cell Line (PMID 35908932)
- [Tetradecanoylphorbol Acetate co-treated with the compound] promotes the reaction [[Arsenic results in increased cell differentiation] which results in increased expression of IVL protein], in Skin (PMID 38299738)
- [Tetradecanoylphorbol Acetate co-treated with the compound] results in increased cell differentiation, in Skin (PMID 38299738)
- [[Tetradecanoylphorbol Acetate co-treated with the compound] results in increased cell differentiation] which results in increased expression of IVL protein, in Skin (PMID 38299738)
- [the compound co-treated with Croton Oil] results in increased cell population proliferation, in Skin (PMID 37352108)
- Arsenic promotes the reaction [[[Tetradecanoylphorbol Acetate co-treated with the compound] results in increased cell population proliferation] which results in increased expression of PCNA protein], in Skin (PMID 38299738)
- Cisplatin inhibits the reaction [[the compound co-treated with Croton Oil] results in increased cell population proliferation], in Skin (PMID 37352108)
- Cisplatin promotes the reaction [NPPC protein inhibits the reaction [[the compound co-treated with Croton Oil] results in increased cell population proliferation]], in Skin (PMID 37352108)
- NPPC protein inhibits the reaction [[the compound co-treated with Croton Oil] results in increased cell population proliferation], in Skin (PMID 37352108)
- NPPC protein promotes the reaction [Cisplatin inhibits the reaction [[the compound co-treated with Croton Oil] results in increased cell population proliferation]], in Skin (PMID 37352108)
- [Tetradecanoylphorbol Acetate co-treated with the compound] results in increased cell population proliferation, in Skin (PMID 38299738)
- [[Tetradecanoylphorbol Acetate co-treated with the compound] results in increased cell population proliferation] which results in increased expression of PCNA protein, in Skin (PMID 38299738)
- the compound results in increased cellular response to DNA damage stimulus, in Skin (PMID 23717041)
- [epigallocatechin gallate co-treated with Polylactic Acid-Polyglycolic Acid Copolymer analog] inhibits the reaction [the compound results in increased cellular response to DNA damage stimulus], in Skin (PMID 23717041)
- epigallocatechin gallate inhibits the reaction [the compound results in increased cellular response to DNA damage stimulus], in Skin (PMID 23717041)
- [theaflavin co-treated with Polylactic Acid-Polyglycolic Acid Copolymer analog] inhibits the reaction [the compound results in increased cellular response to DNA damage stimulus], in Skin (PMID 23717041)
- theaflavin inhibits the reaction [the compound results in increased cellular response to DNA damage stimulus], in Skin (PMID 23717041)
- [the compound co-treated with Tetradecanoylphorbol Acetate] affects glutathione metabolic process, in Skin (PMID 32662567)
- [[the compound co-treated with Tetradecanoylphorbol Acetate] affects glutathione metabolic process] which results in decreased abundance of Glutathione, in Skin (PMID 32662567)
- the compound results in increased glutathione metabolic process, in Erythrocytes (PMID 23033690)
- the compound results in increased glutathione metabolic process, in Skin (PMID 23033690)
- the compound results in increased glutathione metabolic process, in Liver (PMID 23033690)
- [the compound results in increased glutathione metabolic process] which results in decreased abundance of Glutathione, in Erythrocytes (PMID 23033690)
- [the compound results in increased glutathione metabolic process] which results in decreased abundance of Glutathione, in Skin (PMID 23033690)
- [the compound results in increased glutathione metabolic process] which results in decreased abundance of Glutathione, in Liver (PMID 23033690)
- beta-elemene inhibits the reaction [[[the compound co-treated with Tetradecanoylphorbol Acetate] affects glutathione metabolic process] which results in decreased abundance of Glutathione], in Skin (PMID 32662567)
- geraniol inhibits the reaction [the compound results in increased glutathione metabolic process], in Erythrocytes (PMID 23033690)
- geraniol inhibits the reaction [the compound results in increased glutathione metabolic process], in Skin (PMID 23033690)
- geraniol inhibits the reaction [the compound results in increased glutathione metabolic process], in Liver (PMID 23033690)
- geraniol inhibits the reaction [[the compound results in increased glutathione metabolic process] which results in decreased abundance of Glutathione], in Erythrocytes (PMID 23033690)
- geraniol inhibits the reaction [[the compound results in increased glutathione metabolic process] which results in decreased abundance of Glutathione], in Skin (PMID 23033690)
- geraniol inhibits the reaction [[the compound results in increased glutathione metabolic process] which results in decreased abundance of Glutathione], in Liver (PMID 23033690)
- [the compound results in increased negative regulation of transferase activity] which results in decreased glutathione transferase activity, in Liver (PMID 23033690)
- geraniol inhibits the reaction [[the compound results in increased negative regulation of transferase activity] which results in decreased glutathione transferase activity], in Liver (PMID 23033690)
- [Glucaric Acid co-treated with Resveratrol] inhibits the reaction [[Tetradecanoylphorbol Acetate co-treated with the compound] affects inflammatory response], in Skin (PMID 23835587)
- [Glucaric Acid co-treated with Ursolic Acid] inhibits the reaction [[Tetradecanoylphorbol Acetate co-treated with the compound] affects inflammatory response], in Skin (PMID 23835587)
- Glucaric Acid inhibits the reaction [[Tetradecanoylphorbol Acetate co-treated with the compound] affects inflammatory response], in Skin (PMID 23835587)
- Resveratrol inhibits the reaction [[Tetradecanoylphorbol Acetate co-treated with the compound] affects inflammatory response], in Skin (PMID 23835587)
- [Tetradecanoylphorbol Acetate co-treated with the compound] affects inflammatory response, in Skin (PMID 23835587)
- Ursolic Acid inhibits the reaction [[Tetradecanoylphorbol Acetate co-treated with the compound] affects inflammatory response], in Skin (PMID 23835587)
- the compound results in increased innervation, in Skin (PMID 27869817)
- AHR mRNA promotes the reaction [the compound results in increased innervation], in Skin (PMID 27869817)
- [Arsenic co-treated with Tetradecanoylphorbol Acetate co-treated with the compound] results in decreased keratinocyte proliferation, in Keratinocytes (PMID 38299738)
- [[Arsenic co-treated with Tetradecanoylphorbol Acetate co-treated with the compound] results in decreased keratinocyte proliferation] which results in decreased expression of KRT5 protein, in Keratinocytes (PMID 38299738)
- [the compound co-treated with Tetradecanoylphorbol Acetate] affects L-ascorbic acid metabolic process, in Skin (PMID 32662567)
- [[the compound co-treated with Tetradecanoylphorbol Acetate] affects L-ascorbic acid metabolic process] which results in decreased abundance of Ascorbic Acid, in Skin (PMID 32662567)
- beta-elemene inhibits the reaction [[[the compound co-treated with Tetradecanoylphorbol Acetate] affects L-ascorbic acid metabolic process] which results in decreased abundance of Ascorbic Acid], in Skin (PMID 32662567)
- the compound affects lipid catabolic process, in Serum (PMID 33347706)
- [the compound affects lipid catabolic process] which results in increased abundance of Thiobarbituric Acid Reactive Substances, in Serum (PMID 33347706)
- [the compound co-treated with Tetradecanoylphorbol Acetate] affects lipid catabolic process, in Skin (PMID 32662567)
- [[the compound co-treated with Tetradecanoylphorbol Acetate] affects lipid catabolic process] which results in decreased abundance of Thiobarbituric Acid Reactive Substances, in Skin (PMID 32662567)
- beta-elemene inhibits the reaction [[[the compound co-treated with Tetradecanoylphorbol Acetate] affects lipid catabolic process] which results in decreased abundance of Thiobarbituric Acid Reactive Substances], in Skin (PMID 32662567)
- the compound results in increased lipid oxidation, in Plasma (PMID 23033690)
- the compound results in increased lipid oxidation, in Erythrocytes (PMID 23033690)
- the compound results in increased lipid oxidation, in Skin (PMID 23033690)
- [the compound results in increased lipid oxidation] which results in increased abundance of Thiobarbituric Acid Reactive Substances, in Plasma (PMID 23033690)
- [the compound results in increased lipid oxidation] which results in increased abundance of Thiobarbituric Acid Reactive Substances, in Erythrocytes (PMID 23033690)
- [the compound results in increased lipid oxidation] which results in increased abundance of Thiobarbituric Acid Reactive Substances, in Skin (PMID 23033690)
- geraniol inhibits the reaction [the compound results in increased lipid oxidation], in Plasma (PMID 23033690)
- geraniol inhibits the reaction [the compound results in increased lipid oxidation], in Erythrocytes (PMID 23033690)
- geraniol inhibits the reaction [the compound results in increased lipid oxidation], in Skin (PMID 23033690)
- geraniol inhibits the reaction [[the compound results in increased lipid oxidation] which results in increased abundance of Thiobarbituric Acid Reactive Substances], in Plasma (PMID 23033690)
- geraniol inhibits the reaction [[the compound results in increased lipid oxidation] which results in increased abundance of Thiobarbituric Acid Reactive Substances], in Erythrocytes (PMID 23033690)
- geraniol inhibits the reaction [[the compound results in increased lipid oxidation] which results in increased abundance of Thiobarbituric Acid Reactive Substances], in Skin (PMID 23033690)
- [the compound co-treated with Croton Oil] results in increased mast cell migration, in Skin (PMID 37352108)
- Cisplatin inhibits the reaction [[the compound co-treated with Croton Oil] results in increased mast cell migration], in Skin (PMID 37352108)
- Cisplatin promotes the reaction [NPPC protein inhibits the reaction [[the compound co-treated with Croton Oil] results in increased mast cell migration]], in Skin (PMID 37352108)
- NPPC protein inhibits the reaction [[the compound co-treated with Croton Oil] results in increased mast cell migration], in Skin (PMID 37352108)
- NPPC protein promotes the reaction [Cisplatin inhibits the reaction [[the compound co-treated with Croton Oil] results in increased mast cell migration]], in Skin (PMID 37352108)
- the compound results in increased mitochondrial depolarization, in Leydig Cells, Cell Line, Mitochondria (PMID 35908932)
- the compound results in increased negative regulation of glutathione peroxidase activity, in Erythrocytes (PMID 23033690)
- the compound results in increased negative regulation of glutathione peroxidase activity, in Skin (PMID 23033690)
- geraniol inhibits the reaction [the compound results in increased negative regulation of glutathione peroxidase activity], in Erythrocytes (PMID 23033690)
- geraniol inhibits the reaction [the compound results in increased negative regulation of glutathione peroxidase activity], in Skin (PMID 23033690)
- the compound results in increased negative regulation of hematopoietic stem cell proliferation, in Myeloid Progenitor Cells (PMID 32553695)
- the compound results in increased negative regulation of hematopoietic stem cell proliferation, in Lymphoid Progenitor Cells (PMID 32553695)
- CYP1B1 protein promotes the reaction [the compound results in increased negative regulation of hematopoietic stem cell proliferation], in Myeloid Progenitor Cells (PMID 32553695)
- CYP1B1 protein promotes the reaction [the compound results in increased negative regulation of hematopoietic stem cell proliferation], in Lymphoid Progenitor Cells (PMID 32553695)
- the compound results in increased negative regulation of multicellular organism growth, in Body Regions (PMID 23033690)
- geraniol inhibits the reaction [the compound results in increased negative regulation of multicellular organism growth], in Body Regions (PMID 23033690)
- the compound results in increased negative regulation of organ growth, in Liver (PMID 23033690)
- geraniol inhibits the reaction [the compound results in increased negative regulation of organ growth], in Liver (PMID 23033690)
- the compound results in increased negative regulation of superoxide dismutase activity, in Erythrocytes (PMID 23033690)
- the compound results in increased negative regulation of superoxide dismutase activity, in Skin (PMID 23033690)
- geraniol inhibits the reaction [the compound results in increased negative regulation of superoxide dismutase activity], in Erythrocytes (PMID 23033690)
- geraniol inhibits the reaction [the compound results in increased negative regulation of superoxide dismutase activity], in Skin (PMID 23033690)
- the compound results in increased negative regulation of transferase activity, in Liver (PMID 23033690)
- geraniol inhibits the reaction [the compound results in increased negative regulation of transferase activity], in Liver (PMID 23033690)
- the compound results in increased nitric oxide biosynthetic process, in Skin (PMID 16025432)
- [Resveratrol co-treated with Glucaric Acid] inhibits the reaction [[Tetradecanoylphorbol Acetate co-treated with the compound] affects positive regulation of cell population proliferation], in Epidermis, Keratinocytes (PMID 23835587)
- Resveratrol inhibits the reaction [[Tetradecanoylphorbol Acetate co-treated with the compound] affects positive regulation of cell population proliferation], in Epidermis, Keratinocytes (PMID 23835587)
- [Tetradecanoylphorbol Acetate co-treated with the compound] affects positive regulation of cell population proliferation, in Epidermis, Keratinocytes (PMID 23835587)
- [Ursolic Acid co-treated with Glucaric Acid] inhibits the reaction [[Tetradecanoylphorbol Acetate co-treated with the compound] affects positive regulation of cell population proliferation], in Epidermis, Keratinocytes (PMID 23835587)
- Ursolic Acid inhibits the reaction [[Tetradecanoylphorbol Acetate co-treated with the compound] affects positive regulation of cell population proliferation], in Epidermis, Keratinocytes (PMID 23835587)
- the compound results in increased positive regulation of immunoglobulin production, in Skin (PMID 27869817)
- the compound results in decreased positive regulation of intrinsic apoptotic signaling pathway, in Skin (PMID 25478867)
- [Butyric Acid co-treated with Niacinamide co-treated with Glucaric Acid] inhibits the reaction [the compound results in decreased positive regulation of intrinsic apoptotic signaling pathway], in Skin (PMID 25478867)
- Butyric Acid inhibits the reaction [the compound results in decreased positive regulation of intrinsic apoptotic signaling pathway], in Skin (PMID 25478867)
- Glucaric Acid inhibits the reaction [the compound results in decreased positive regulation of intrinsic apoptotic signaling pathway], in Skin (PMID 25478867)
- Niacinamide inhibits the reaction [the compound results in decreased positive regulation of intrinsic apoptotic signaling pathway], in Skin (PMID 25478867)
- the compound results in decreased positive regulation of release of cytochrome c from mitochondria, in Skin (PMID 25478867)
- [Butyric Acid co-treated with Niacinamide co-treated with Glucaric Acid] inhibits the reaction [the compound results in decreased positive regulation of release of cytochrome c from mitochondria], in Skin (PMID 25478867)
- Butyric Acid inhibits the reaction [the compound results in decreased positive regulation of release of cytochrome c from mitochondria], in Skin (PMID 25478867)
- Glucaric Acid inhibits the reaction [the compound results in decreased positive regulation of release of cytochrome c from mitochondria], in Skin (PMID 25478867)
- Niacinamide inhibits the reaction [the compound results in decreased positive regulation of release of cytochrome c from mitochondria], in Skin (PMID 25478867)
- the compound results in increased positive regulation of T cell chemotaxis, in Skin (PMID 27869817)
- AHR mRNA promotes the reaction [the compound results in increased positive regulation of T cell chemotaxis], in Skin (PMID 27869817)
- the compound affects reactive oxygen species metabolic process, in Leydig Cells, Cell Line, Intracellular Space (PMID 35908932)
- [the compound affects reactive oxygen species metabolic process] which results in increased abundance of Reactive Oxygen Species, in Leydig Cells, Cell Line, Intracellular Space (PMID 35908932)
- the compound affects regulation of ovarian follicle development, in Ovarian Follicle (PMID 24576726)
- the compound affects the reaction [[Dietary Fats co-treated with Dietary Sucrose] affects regulation of translation], in Ovary (PMID 39910959)
- the compound results in increased release of cytochrome c from mitochondria, in Leydig Cells, Cell Line, Mitochondria (PMID 35908932)
- [diacerein results in decreased response to toxic substance] results in decreased susceptibility to [the compound co-treated with Tetradecanoylphorbol Acetate], in Skin (PMID 35364107)
- [sodium arsenite results in increased response to toxic substance] results in increased susceptibility to [the compound co-treated with Tetradecanoylphorbol Acetate], in Skin (PMID 35364107)
- [Arsenic co-treated with Tetradecanoylphorbol Acetate co-treated with the compound] results in decreased stem cell proliferation, in Keratinocytes, Stem Cells (PMID 38299738)
- [[Arsenic co-treated with Tetradecanoylphorbol Acetate co-treated with the compound] results in decreased stem cell proliferation] which results in decreased expression of CD34 protein, in Keratinocytes, Stem Cells (PMID 38299738)
- [the compound co-treated with Tetradecanoylphorbol Acetate] results in decreased superoxide dismutase activity, in Skin (PMID 32662567)
- beta-elemene inhibits the reaction [[the compound co-treated with Tetradecanoylphorbol Acetate] results in decreased superoxide dismutase activity], in Skin (PMID 32662567)
- [the compound co-treated with Tetradecanoylphorbol Acetate] affects vitamin E metabolic process, in Skin (PMID 32662567)
- [[the compound co-treated with Tetradecanoylphorbol Acetate] affects vitamin E metabolic process] which results in decreased abundance of Vitamin E, in Skin (PMID 32662567)
- beta-elemene inhibits the reaction [[[the compound co-treated with Tetradecanoylphorbol Acetate] affects vitamin E metabolic process] which results in decreased abundance of Vitamin E], in Skin (PMID 32662567)

Compound: 9,10-Dimethyl-1,2-benzanthracene (MeSH D015127)
